Category: Morvan's Disease
Organism: Homo sapiens
Source: DisGeNet, disease

Members (4):
- KIF1A, RETREG1, SCN9A, WNK1